trans-2-Enoyl-CoA (cpd11722) in ModelSEED biochemistry

formula C24H33N7O17P3RS, charge -4, mass 818.0; SMILES */C=C/C(=O)SCCNC(=O)CCNC(=O)[C@H](O)C(C)(C)COP(=O)([O-])OP(=O)([O-])OC[C@H]1O[C@@H](n2cnc3c(N)ncnc32)[C@H](O)[C@@H]1OP(=O)([O-])[O-]

Synonyms: (2E)-2-Enoyl-CoA; trans-2,3-Dehydroacyl-CoA; trans-2,3-Didehydroacyl-CoA; trans-Didehydroacyl-CoA

KEGG C00658

Formed in:
- NAD + Acyl-CoA <=> NADH + H+ + trans-2-Enoyl-CoA (rxn05825, EC 1.3.1.44)
- O2 + Acyl-CoA <=> H2O2 + trans-2-Enoyl-CoA (rxn05828, EC 1.3.3.6)
- (S)-3-Hydroxyacyl-CoA <=> H2O + trans-2-Enoyl-CoA (rxn06216, EC 4.2.1.-, 4.2.1.134)
- NADP + Acyl-CoA <=> NADPH + H+ + trans-2-Enoyl-CoA (rxn07194, EC 1.3.1.38)
- (R)-3-Hydroxyacyl-CoA <=> H2O + trans-2-Enoyl-CoA (rxn16544, EC 4.2.1.119)
Consumed in:
- NADP + trans-2-Enoyl-CoA <=> NADPH + H+ + trans,trans-2,3,4,5-Tetradehydroacyl-CoA (rxn06651, EC 1.3.1.34)
- NADPH + 2 H+ + trans-2-Enoyl-CoA <=> NADP + Long-chain acyl-CoA (rxn16287, EC 1.3.1.-)
- NADP + 3 ADP + trans-2-Enoyl-CoA <=> NADPH + trans,trans-2,3,4,5-Tetradehydroacyl-CoA (rxn31680, EC 1.3.1.34)